Pathway: coenzyme A biosynthesis
Organism: Wolbachia sp. subsp. Drosophila simulans (strain wRi)

Class: Cofactor biosynthesis

Sub-pathway: CoA from (R)-pantothenate
Step 4 of 5: Phosphopantetheine adenylyltransferase, gene coaD (WRi_003390), UniProt C0R2K8, EC 2.7.7.3
  (R)-4'-phosphopantetheine + ATP + H(+) = 3'-dephospho-CoA + diphosphate [RHEA:19801]
  Cofactors: Mg(2+)
  Location: Cytoplasm
  Evidence for the pathway: by sequence model
